Models of glucose utilization at the T. hominis–host cell interface
The invasive cell coat at the microsporidian Trachipleistophora hominis–host cell interface contains secreted hexokinases. Sophie Ferguson, et al. Microbiologyopen. 2019 Apr;8(4):e00696. PMC6460350, F12

Models of glucose utilization at the T. hominis–host cell interface. In the simplest scenario (left), glucose is metabolized by secreted HKs as part of a locally enhanced glycolysis. The ATP molecules generated are taken up into parasites through nucleotide transporters (Heinz et al., ). An alternative scheme (right) accounts for the consistent and intimate relationship of host ER with the parasite coat and suggests a more complex model for glucose dynamics. Glucose diffuses into the host cytoplasm and further to the vicinity of the parasite. PQM hexokinases then generate G6P, which is taken up into the ER lumen by transporters present in the ER membrane (G6P/Pi antiporter) and concentrates there. Gluconeogenesis pathways then generate glucose and Pi that are transported out of the ER. This cycle could then increase the concentration of glucose locally for the parasite, either for further entry into a cell surface glycolytic pathway for energy generation (described above) or for direct glucose uptake into the parasite for its own cytosolic glycolysis
